Candidate Homo sapiens genes, from OCR of the figure and alias matching: CS, SAMD9L, NLRP3, CD44

Caption: (A) Diagram of the ICG-CuET@PLGA-CS-HA (IC@PCH) nanoparticle (NP) synthesis procedure. (B) Schematic illustration of the effect of IC@PCH NPs: photothermal-chemotherapy mediates tumor cell pyroptosis via the caspase-1 signaling pathway. ICG, indocyanine green; CuET, copper(II) bis(diethyldithiocarbamate); PLGA, poly(lactic-co-glycolic acid); PVA, polyvinyl alcohol; CS, chitosan; HA; hyaluronic acid; MRI, magnetic resonance imaging; PAI, photoacoustic imaging; NIR, near-infrared; DAMPs, damage-associated molecular patterns; GSDMD-N, N-terminal fragment of GSDMD; PTT, photothermal therapy; FLI, fluorescence imaging
Paper: Breaking the Chains of Therapeutic Blockade: Pyroptosis-Induced Photothermal-Chemotherapy with Targeted Nanoprobes in Triple-Negative Breast Cancer. Zuying Li, et al. Biomater Res. 2025 May 15;29(NA). PMC12079191, F1
Pathway figure: Diagram of the ICG-CuET@PLGA-CS-HA (IC@PCH) nanoparticle (NP) synthesis procedure
